A compound

## Reactions
  Methylamine + H2O + 2 this compound <=> Formaldehyde + Ammonia + 2 Reduced amicyanin + 2 H+ (R00606, EC 1.4.9.1)

This compound is Amicyanin.
KEGG compound C19671
Also called: Oxidized amicyanin

## Cross-references
  PubChem: 135626139
